MUD1 (SGD:S000000323)
Organism: Saccharomyces cerevisiae S288C
Type: Gene Ontology causal activity model

Annotated activities:
- MUD1 has U1 snRNA binding; input SNR19 [physical interaction: PMID 8849781]
- MUD1 has U1 snRNA binding [genetic interaction: PMID 8449403]
- MUD1 acts in mRNA splicing, via spliceosome [genetic interaction: PMID 8449403]
Other statements:
- MUD1 (part of U1 snRNP) [direct assay: PMID 9630245]
- MUD1 (part of U2-type prespliceosome) [direct assay: PMID 16618970]